rmf
Escherichia coli K-12 MG1655, RegulonDB 14.5

Location: 1015715-1015882, forward strand
Promoter sequences: the transcription start is the capital letter

Genes in order:
1. rmf (b0953): ribosome modulation factor

Transcription units:
- rmf, from promoter rmfp, start -65 from rmf, sequence atgacagtggcgtgaattttgcgcattgacggcagttatgattcgcggtattgcttaactGtgattgcacatttagtaatc; activated by CRP-cyclic-AMP, ppGpp, McbR, RcdA, SdiA, SlyA; repressed by ArcA-phosphorylated; ends at a mapped terminator. Weak evidence, PMID 15743942, 8440252, 23475967.
